Mastl (MGI:MGI:1914371)
Organism: Mus musculus
Type: Gene Ontology causal activity model

Annotated activities:
- Mastl acts causally upstream of or within positive regulation of ubiquitin protein ligase activity (part of meiotic cell cycle; occurs in oocyte) [mutant phenotype: PMID 25246615]
- Mastl acts causally upstream of or within female meiosis II [mutant phenotype: PMID 25246615]